Relations of Homo sapiens PPP4R4 in Comparative Toxicogenomics Database, through Pathway Commons
This database curates links between chemicals and genes. Its gene-to-gene pairs are inferred by rule, often only because both genes are linked to the same chemical, so the cited papers may not show a direct effect.

PPP4R4 has its expression controlled by NOG [PMID 27188386].
PPP4R4 is affected by (-)-epigallocatechin 3-gallate [PMID 22079256]; 17beta-estradiol [PMID 20106945]; 2,2',5,5'-tetrachlorobiphenyl [PMID 36804509]; N(alpha)-methyl-L-tryptophan [PMID 31054353]; S-(1,2-dichlorovinyl)-L-cysteine [PMID 35811015]; aflatoxin B1 [PMID 27153756]; aldehyde [PMID 25014914]; all-trans-retinoic acid [PMID 21934132]; aristolochic acid A [PMID 33212167]; belinostat [PMID 27188386]; benzo[a]pyrene [PMID 21632981]; butanal [PMID 26079696]; cyclosporin A [PMID 20106945]; dicrotophos [PMID 28302478]; dorsomorphin [PMID 27188386]; entinostat [PMID 27188386]; lipopolysaccharide [PMID 35811015]; methylmercury chloride [PMID 28001369]; naphthoquinone [PMID 23811387]; paracetamol [PMID 22230336]; pentanal [PMID 26079696]; perfluorooctane-1-sulfonic acid [PMID 27153767]; potassium chromate [PMID 22079256]; propanal [PMID 26079696]; quercetin [PMID 21632981].
PPP4R4 is affected by sodium arsenite [PMID 28589171]; temozolomide [PMID 31758290]; trichostatin A [PMID 24935251, 26272509, 27188386]; valproic acid [PMID 23179753, 25979313, 26272509, 27188386, 28001369, 29154799]; vorinostat [PMID 27188386].